UTP + N-Acetyl-D-glucosamine 1-phosphate = Pyrophosphate + UDP-N-acetyl-D-glucosamine ( Aminosugars metabolism )

Organism: Homo sapiens
Source: INOH (Pathway Commons 12) MI0034901

Steps:

(1) Phosphorylation
Reaction: UDP-N-acetyl-D-glucosamine + Pyrophosphate <=> N-Acetyl-D-glucosamine 1-phosphate + UTP
Takes place in: cell
Catalyst: UAP1
Where:
  UDP-N-acetyl-D-glucosamine = UDP-N-acetyl-alpha-D-glucosamine
  N-Acetyl-D-glucosamine 1-phosphate = 2-acetamido-2-deoxy-D-glucopyranose 1-phosphate
Follows, from another pathway: N-Acetyl-D-glucosamine 1-phosphate = N-Acetyl-D-glucosamine 6-phosphate ( Aminosugars metabolism )

Genes (1): UAP1